Ortholog: ADP-dependent glucokinase
KEGG ortholog K08074
Symbol: ADPGK
EC: 2.7.1.147

[Reactions catalysed]
- ADP + D-Glucose <=> AMP + D-Glucose 6-phosphate (R05804)
- alpha-D-Glucose + ADP <=> alpha-D-Glucose 6-phosphate + AMP (R09085)
- beta-D-Glucose + ADP <=> beta-D-Glucose 6-phosphate + AMP (R09086)
- ADP + D-Glucosamine <=> AMP + D-Glucosamine 6-phosphate (R12594)

[Pathways]
- Glycolysis / Gluconeogenesis (map00010)
- Metabolic pathways (map01100)
- Biosynthesis of secondary metabolites (map01110)
- Microbial metabolism in diverse environments (map01120)
- Carbon metabolism (map01200)

[Modules]
- Glycolysis (Embden-Meyerhof pathway), glucose => pyruvate (M00001)

[Functional classification]
- Enzymes > 2. Transferases > 2.7  Transferring phosphorus-containing groups > 2.7.1  Phosphotransferases with an alcohol group as acceptor > 2.7.1.147  ADP-specific glucose/glucosamine kinase

[Genes in model organisms]
- Homo sapiens (human): ADPGK
- Mus musculus (house mouse): Adpgk
- Drosophila melanogaster (fruit fly): CG6650
- Caenorhabditis elegans (nematode): C50D2.7
- Rattus norvegicus (rat): Adpgk
- Danio rerio (zebrafish): adpgk, adpgk2

[Cross-references]
- GO: 0043843

[References]
- Ronimus RS and Morgan HW. Cloning and biochemical characterization of a novel mouse ADP-dependent glucokinase. Biochem Biophys Res Commun 315:652-8 (2004) doi:10.1016/j.bbrc.2004.01.103
